Model depicting the role of FBXO32 in the crosstalk between CHOP-dependent apoptosis and autophagy
Mutation in FBXO32 causes dilated cardiomyopathy through up-regulation of ER-stress mediated apoptosis. Nadya Al-Yacoub, et al. Commun Biol. 2021;4:884. PMC8285540, F7

Mutation in the FBXO32 E3 ligase activates the ER stress response, which in turn induces the expression of CHOP protein. Increased CHOP expression activates the intrinsic-apoptosis pathway and induces GADD34 expression, which could amplify the apoptotic effect by promoting protein synthesis that leads to increased ER stress. The FBXO32 mutation increases ATF2 possibly increasing cell death. Together these molecular mechanisms amplify the maladaptive ER stress response and contribute to the development of heart failure. ER endoplasmic reticulum, DCM dilated cardiomyopathy.

Text mining of the figure suggests these Homo sapiens genes: ATF2, BCL2, CASP3, LAMP2
Text mining of the figure suggests these Mus musculus genes: Atf2, Bcl2, Casp3, Lamp2
